MNXR159514: reaction in the MetaNetX namespace

Reaction: L-alanine (MNXM1105732) + CO2 (MNXM13) + 5-(2-hydroxyethyl)-4-methylthiazole (MNXM962) + phosphate (MNXM9) + H2O (WATER) = glyceraldehyde 3-phosphate (MNXM1372044) + pyruvate (MNXM23) + glycine (MNXM29) + L-cysteine (MNXM738068)
Not balanced or not checked.
Compounds:
- L-alanine (MNXM1105732; chebi:57972), C3H7NO2, charge 0, SMILES C[C@H]([NH3+])C(=O)[O-]
- CO2 (MNXM13; chebi:16526), CO2, charge 0, SMILES O=C=O
- 5-(2-hydroxyethyl)-4-methylthiazole (MNXM962; chebi:17957), C6H9NOS, charge 0, SMILES CC1=C(CCO)SC=N1
- phosphate (MNXM9; chebi:43474), HO4P, charge -2, SMILES [H]OP(=O)([O-])[O-]
- H2O (WATER; mnx:WATER), H2O, charge 0, SMILES [H]O[H]
- glyceraldehyde 3-phosphate (MNXM1372044; chebi:17138), C3H7O6P, charge 0, SMILES O=CC(O)COP(=O)(O)O
- pyruvate (MNXM23; chebi:15361), C3H3O3, charge -1, SMILES CC(=O)C(=O)[O-]
- glycine (MNXM29; chebi:57305), C2H5NO2, charge 0, SMILES [NH3+]CC(=O)[O-]
- L-cysteine (MNXM738068; chebi:35235), C3H7NO2S, charge 0, SMILES [NH3+][C@@H](CS)C(=O)[O-]

The same reaction in each source database:
- BiGG M45TB: 4-Methyl-5-(2-hydroxyethyl)-thiazole + L-Alanine + CO2 CO2 + H2O H2O + Phosphate = L-Cysteine + Glyceraldehyde 3-phosphate + Glycine + Pyruvate
